A human signalling or metabolic network element (an asterisk marks a variant)

[Definition]
(CXCL1,CXCL5,CXCL8) -> vGPCR

[Steps]
1) (CXCL1,CXCL5,CXCL8) activates vGPCR.

[Perturbants]
- K21667 (vGPCR)  vGPCR; KSHV G-protein coupled receptor

[Genes]
- CXCL1; C-X-C motif chemokine ligand 1 (GeneID 2919)
- CXCL5; C-X-C motif chemokine ligand 5 (GeneID 6374)
- CXCL8; C-X-C motif chemokine ligand 8 (GeneID 3576)

Name of this network: CXCL1/5/8 to KSHV vGPCR signaling
KEGG network element N01234, Homo sapiens
Type: Pathogen

[Network maps]
- Cytokine-cytokine receptor interaction (viruses) (nt06150)

[Pathways]
- Viral protein interaction with cytokine and cytokine receptor (hsa04061)

[Diseases]
- Kaposi sarcoma (H00041)

[References]
- Pontejo SM and Murphy PM. Chemokines encoded by herpesviruses. J Leukoc Biol 102:1199-1217 (2017) doi:10.1189/jlb.4RU0417-145RR
- de Munnik SM et al. Modulation of cellular signaling by herpesvirus-encoded G protein-coupled receptors. Front Pharmacol 6:40 (2015) doi:10.3389/fphar.2015.00040
- Vischer HF et al. Herpesvirus-encoded GPCRs: neglected players in inflammatory and proliferative diseases? Nat Rev Drug Discov 13:123-39 (2014) doi:10.1038/nrd4189
